Organism: Homo sapiens
Source: CORUM
Cell line: HEK 293 cells
Purification: pull down
Reference: PMID 17403682

Subunits (5):
- DYNLL1 (dynein light chain LC8-type 1): Dynein light chain 1, cytoplasmic
- DYNC1LI1 (dynein cytoplasmic 1 light intermediate chain 1): Cytoplasmic dynein 1 light intermediate chain 1
- DCTN1 (dynactin subunit 1): Dynactin subunit 1
- DYNC1H1 (dynein cytoplasmic 1 heavy chain 1): Cytoplasmic dynein 1 heavy chain 1
- DYNC1I1 (dynein cytoplasmic 1 intermediate chain 1): Cytoplasmic dynein 1 intermediate chain 1

Complex: Dynein-dynactin complex
The dynein-dynactin motor complex is necessary for autophagosome movement to lysosome-concentrated regions (PMID:32397599).
Synonyms: Dynein-dynactin motor complex
Functions: cytoskeleton-dependent intracellular transport
